FAD(out) + ADP(in) = FAD(in) + ADP(out)
Rhea reaction RHEA:73183

Left side:
- FAD [FAD(3−)] (outside): CHEBI:57692; formula C27H30N9O15P2, charge -3; SMILES Cc1cc2nc3c(=O)[n-]c(=O)nc-3n(C[C@H](O)[C@H](O)[C@H](O)COP(=O)([O-])OP(=O)([O-])OC[C@H]3O[C@@H](n4cnc5c(N)ncnc54)[C@H](O)[C@@H]3O)c2cc1C
- ADP [ADP(3−)] (inside): CHEBI:456216; formula C10H12N5O10P2, charge -3; SMILES Nc1ncnc2c1ncn2[C@@H]1O[C@H](COP(=O)([O-])OP(=O)([O-])[O-])[C@@H](O)[C@H]1O
Right side:
- FAD [FAD(3−)] (inside): CHEBI:57692; formula C27H30N9O15P2, charge -3; SMILES Cc1cc2nc3c(=O)[n-]c(=O)nc-3n(C[C@H](O)[C@H](O)[C@H](O)COP(=O)([O-])OP(=O)([O-])OC[C@H]3O[C@@H](n4cnc5c(N)ncnc54)[C@H](O)[C@@H]3O)c2cc1C
- ADP [ADP(3−)] (outside): CHEBI:456216; formula C10H12N5O10P2, charge -3; SMILES Nc1ncnc2c1ncn2[C@@H]1O[C@H](COP(=O)([O-])OP(=O)([O-])[O-])[C@@H](O)[C@H]1O
Reaction SMILES (left to right): CC1=CC2=C(C=C1C)N(C[C@H](O)[C@H](O)[C@H](O)COP(=O)([O-])OP(=O)([O-])OC[C@H]1O[C@@H](N3C=NC4=C3N=CN=C4N)[C@H](O)[C@@H]1O)C1=NC(=O)[N-]C(=O)C1=N2.NC1=NC=NC2=C1N=CN2[C@@H]1O[C@H](COP(=O)([O-])OP(=O)([O-])[O-])[C@@H](O)[C@H]1O>>CC1=CC2=C(C=C1C)N(C[C@H](O)[C@H](O)[C@H](O)COP(=O)([O-])OP(=O)([O-])OC[C@H]1O[C@@H](N3C=NC4=C3N=CN=C4N)[C@H](O)[C@@H]1O)C1=NC(=O)[N-]C(=O)C1=N2.NC1=NC=NC2=C1N=CN2[C@@H]1O[C@H](COP(=O)([O-])OP(=O)([O-])[O-])[C@@H](O)[C@H]1O
Status: approved, transport across a membrane, chemically balanced.
Comment: According to PMID:22185573, it is not clear if the antiporter activity is affected by the membrane potential or by the proton electrochemical gradient.

Enzymes curated in Swiss-Prot (2 proteins, 2 organisms):
- Homo sapiens (Human): SLC25A17, Peroxisomal membrane protein PMP34 (O43808; experimental; PMID:22185573)
- Mus musculus (Mouse): Slc25a17, Peroxisomal membrane protein PMP34 (O70579; by similarity)

Literature: PMID:22185573
